Organism: Streptomyces coelicolor (strain ATCC BAA-471 / A3(2) / M145)

Sub-pathway: D-glycero-alpha-D-manno-heptose 7-phosphate and D-glycero-beta-D-manno-heptose 7-phosphate from sedoheptulose 7-phosphate
Step 1 of 1: Phosphoheptose isomerase, gene gmhA (SCO6186), UniProt Q9Z5B6, EC 5.3.1.28
  2 D-sedoheptulose 7-phosphate = D-glycero-alpha-D-manno-heptose 7-phosphate + D-glycero-beta-D-manno-heptose 7-phosphate [RHEA:27489]
  Cofactors: Zn(2+)
  Location: Cytoplasm
  Evidence for the pathway: by sequence model

Pathway: D-glycero-D-manno-heptose 7-phosphate biosynthesis (carbohydrate biosynthesis) in Streptomyces coelicolor (strain ATCC BAA-471 / A3(2) / M145).
